Reaction catalysed:
- D-glucose 6-phosphate + NADP(+) = 6-phospho-D-glucono-1,5-lactone + NADPH + H(+)
Rhea reactions: D-glucose 6-phosphate + NADP(+) = 6-phospho-D-glucono-1,5-lactone + NADPH + H(+) (RHEA:15841)
Pathways recorded on its proteins:
- Carbohydrate degradation; pentose phosphate pathway; D-ribulose 5-phosphate from D-glucose 6-phosphate (oxidative stage) (74)

Swiss-Prot proteins (73 in 62 organisms):
- Aggregatibacter actinomycetemcomitans (Actinobacillus actinomycetemcomitans) (Haemophilus actinomycetemcomitans): zwf (P77809)
- Arabidopsis thaliana (Mouse-ear cress): G6PD1 (Q43727), G6PD2 (Q9FY99), G6PD3 (Q8L743), G6PD5 (Q9LK23), G6PD6 (Q9FJI5)
- Aspergillus nidulans (strain FGSC A4 / ATCC 38163 / CBS 112.46 / NRRL 194 / M139) (Emericella nidulans): gsdA (P41764)
- Aspergillus niger: gsdA (P48826)
- Bacillus subtilis (strain 168): zwf (P54547)
- Borreliella burgdorferi (strain ATCC 35210 / DSM 4680 / CIP 102532 / B31) (Borrelia burgdorferi): zwf (O51581)
- Bos indicus (Zebu): G6PD (Q7YS37)
- Buchnera aphidicola subsp. Acyrthosiphon pisum (strain APS) (Acyrthosiphon pisum symbiotic bacterium): zwf (P57405)
- Buchnera aphidicola subsp. Baizongia pistaciae (strain Bp): zwf (Q89AI7)
- Buchnera aphidicola subsp. Schizaphis graminum (strain Sg): zwf (Q8K9M2)
- Caenorhabditis elegans: gspd-1 (Q27464)
- Ceratitis capitata (Mediterranean fruit fly) (Tephritis capitata): ZW (P41571)
- Chlamydia muridarum (strain MoPn / Nigg): zwf (Q9PKK8)
- Chlamydia pneumoniae (Chlamydophila pneumoniae): zwf (Q9Z8U6)
- Chlamydia trachomatis serovar D (strain ATCC VR-885 / DSM 19411 / UW-3/Cx): zwf (O84188)
- Cricetulus griseus (Chinese hamster) (Cricetulus barabensis griseus): G6PD (O55044)
- Culex pipiens (House mosquito): ZW (Q23711)
- Dickeya dadantii (strain 3937) (Erwinia chrysanthemi (strain 3937)): zwf (P37986)
- Dictyostelium discoideum (Social amoeba): g6pd-1 (Q557D2)
- Didelphis virginiana (North American opossum) (Didelphis marsupialis virginiana): G6PD (P15588)
- Drosophila melanogaster (Fruit fly): G6pd (P12646)
- Drosophila simulans (Fruit fly): Zw (Q24625)
- Drosophila yakuba (Fruit fly): Zw (Q27638)
- Encephalitozoon cuniculi (strain GB-M1) (Microsporidian parasite): ZWF1 (Q8SR89)
- Escherichia coli (strain K12): zwf (P0AC53)
- Escherichia coli O157:H7: zwf (Q8XCJ6)
- Escherichia coli O6:H1 (strain CFT073 / ATCC 700928 / UPEC): zwf (P0AC54)
- Gluconobacter oxydans (strain 621H) (Gluconobacter suboxydans): zwf (Q5FUK8)
- Haemophilus influenzae (strain ATCC 51907 / DSM 11121 / KW20 / Rd): zwf (P44311)
- Hanseniaspora uvarum (Yeast) (Kloeckera apiculata): ZWF1 (A0A1E5S1A9)
- Helicobacter pylori (strain ATCC 700392 / 26695) (Campylobacter pylori): zwf (P56110)
- Helicobacter pylori (strain J99 / ATCC 700824) (Campylobacter pylori J99): zwf (Q9ZKB2)
- Homo sapiens (Human): G6PD (P11413)
- Hyalophora cecropia (Cecropia moth) (Samia cecropia): ZW (Q25019)
- Kluyveromyces lactis (strain ATCC 8585 / CBS 2359 / DSM 70799 / NBRC 1267 / NRRL Y-1140 / WM37) (Yeast) (Candida sphaerica): ZWF (P48828)
- Medicago sativa (Alfalfa): Q42919
- Mus musculus (Mouse): G6pdx (Q00612), G6pd2 (P97324)
- Mycobacterium bovis (strain ATCC BAA-935 / AF2122/97): zwf1 (P0A587), zwf2 (P0A585)
- Mycobacterium tuberculosis (strain ATCC 25618 / H37Rv): zwf1 (P9WN71), zwf2 (P9WN73)
- Mycobacterium tuberculosis (strain CDC 1551 / Oshkosh): zwf1 (P9WN70), zwf2 (P9WN72)
- Mycolicibacterium smegmatis (strain ATCC 700084 / mc(2)155) (Mycobacterium smegmatis): zwf (A0QP90)
- Nicotiana tabacum (Common tobacco): Q43793
- Nostoc punctiforme (strain ATCC 29133 / PCC 73102): zwf (P48848)
- Nostoc sp. (strain PCC 7120 / SAG 25.82 / UTEX 2576): zwf (P48992)
- Osphranter robustus (Wallaroo) (Macropus robustus): G6PD (Q29492)
- Plasmodium falciparum (isolate 3D7): GluPho (Q8IKU0)
- Rattus norvegicus (Rat): G6pdx (P05370)
- Rhizobium meliloti (strain 1021) (Ensifer meliloti) (Sinorhizobium meliloti): zwf (Q9Z3S2)
- Saccharomyces cerevisiae (strain ATCC 204508 / S288c) (Baker's yeast): ZWF1 (P11412)
- Sarcophaga bullata (Grey flesh fly) (Neobellieria bullata): ZW (Q25537)
- Schizosaccharomyces pombe (strain 972 / ATCC 24843) (Fission yeast): gcd1 (O59812), SPAC3C7.13c (O14137), zwf1 (O00091)
- Solanum tuberosum (Potato): Q43839, G6PDH (P37830)
- Spinacia oleracea (Spinach): G6PD (O24357)
- Streptococcus pneumoniae serotype 4 (strain ATCC BAA-334 / TIGR4): zwf (O54537)
- Synechococcus elongatus (strain ATCC 33912 / PCC 7942 / FACHB-805) (Anacystis nidulans R2): zwf (P29686)
- Synechocystis sp. (strain ATCC 27184 / PCC 6803 / Kazusa): zwf (P73411)
- Takifugu rubripes (Japanese pufferfish) (Fugu rubripes): g6pd (P54996)
- Thermotoga maritima (strain ATCC 43589 / DSM 3109 / JCM 10099 / NBRC 100826 / MSB8): zwf (Q9X0N9)
- Treponema pallidum (strain DSM 117211 / Nichols): zwf (O83491)
- Williopsis jadinii (Torula yeast) (Cyberlindnera jadinii): P11410
- Zea mays (Maize): P80619
- Zymomonas mobilis subsp. mobilis (strain ATCC 31821 / ZM4 / CP4): zwf (P21907)

This is EC 1.1.1.49, glucose-6-phosphate dehydrogenase (NADP(+)).
Other names: G6PD; G6PDH; glucose-6-phosphate 1-dehydrogenase; glucose-6-phosphate dehydrogenase; GPD
Class: Oxidoreductases (EC 1.-.-.-) > Acting on the CH-OH group of donors (EC 1.1.-.-) > With NAD(+) or NADP(+) as acceptor (EC 1.1.1.-)
Comments:
- The enzyme catalyzes a step of the pentose phosphate pathway.
- The enzyme is specific for NADP(+), cf. EC 1.1.1.363 and EC 1.1.1.388.
